Pathway figure: Proposed ABA Biosynthesis Pathway and Functions.The ABA biosynthesis steps that are expressed preferentially in leaves are highlighted in the box
Paper: A Unique Short-Chain Dehydrogenase/Reductase in Arabidopsis Glucose Signaling and Abscisic Acid Biosynthesis and Functions. Wan-Hsing Cheng, et al. Plant Cell. 2002 Nov;14(11):2723-2743. PMC152723, F12

Caption: Proposed ABA Biosynthesis Pathway and Functions.The ABA biosynthesis steps that are expressed preferentially in leaves are highlighted in the box. It is likely that early ABA precursors have distinct functions in photosynthesis and light stress protection. It is not clear whether these ABA precursors are transported from leaves to petioles, stems, and roots. The expression of NCED3 and SDR1 is regulated differently. Xanthoxin needs to be exported from plastids to be converted to ABAld by SDR1 in the cytosol. The active sites of the GIN1 promoter are listed. New ABA functions presented in this study are listed in boldface.
